Rad21l (MGI:MGI:3652039)
GO-CAM causal activity model. Organism: Mus musculus.

Annotated activities:
- Rad21l acts causally upstream of or within homologous chromosome pairing at meiosis (occurs in spermatocyte) [PMID 21743440]
- Rad21l acts causally upstream of or within double-strand break repair (occurs in spermatocyte) [PMID 21743440]
- Rad21l acts causally upstream of or within spermatogenesis [PMID 21743440]
- Rad21l acts causally upstream of or within synaptonemal complex assembly [PMID 24589552]
- Rad21l acts causally upstream of or within synaptonemal complex assembly (occurs in spermatocyte) [PMID 22711701]
- Rad21l acts causally upstream of or within double-strand break repair via homologous recombination (occurs in spermatocyte) [PMID 22711701]
- Rad21l acts causally upstream of or within seminiferous tubule development [PMID 22711701]
- Rad21l acts causally upstream of or within fertilization [PMID 22711701]
- Rad21l acts causally upstream of or within meiotic attachment of telomere to nuclear envelope (occurs in spermatocyte) [PMID 21743440]
Other statements:
- Rad21l (located in condensed nuclear chromosome (part of spermatocyte)) [PMID 24797475]
- Rad21l (located in lateral element) [PMID 21743440]
- Rad21l (part of meiotic cohesin complex (part of oocyte)) [PMID 22164254]